Reaction: 2 Fe(III)-[cytochrome b1] + formate = 2 Fe(II)-[cytochrome b1] + CO2
Not balanced or not checked.

The same reaction in each source database:
- Rhea: 2 Fe(III)-[cytochrome b1] + formate = 2 Fe(II)-[cytochrome b1] + CO2 + H(+)

Names: formate dehydrogenase (cytochrome)
EC numbers: 1.2.2.1 (formate dehydrogenase (cytochrome))
Source identifiers: Rhea 21520
MetaNetX MNXR166152
